Reaction catalysed:
- (R)-glycerate + NAD(+) = 3-hydroxypyruvate + NADH + H(+)
- (R)-glycerate + NADP(+) = 3-hydroxypyruvate + NADPH + H(+)
Rhea reactions: (R)-glycerate + NAD(+) = 3-hydroxypyruvate + NADH + H(+) (RHEA:17905); (R)-glycerate + NADP(+) = 3-hydroxypyruvate + NADPH + H(+) (RHEA:18657)
Pathways recorded on its proteins:
- Carbohydrate acid metabolism; tartrate degradation; 3-hydroxypyruvate from D-glycerate (2)
- Carbohydrate metabolism (1)

Swiss-Prot proteins (119 in 71 organisms):
- Arabidopsis thaliana (Mouse-ear cress): HPR2 (Q9CA90), HPR3 (Q9LE33)
- Blautia hydrogenotrophica (strain DSM 10507 / JCM 14656 / S5a33) (Ruminococcus hydrogenotrophicus): hpr (C0CMQ8)
- Citrobacter koseri (strain ATCC BAA-895 / CDC 4225-83 / SGSC4696): ghrA (A8AI49), ghrB (A8ARD9)
- Cronobacter sakazakii (strain ATCC BAA-894) (Enterobacter sakazakii): ghrA (A7MFZ8), ghrB (A7MKR1)
- Enterobacter agglomerans (Erwinia herbicola) (Pantoea agglomerans): tkrA (P58000)
- Enterobacter sp. (strain 638): ghrA (A4W948), ghrB (A4W577)
- Erwinia tasmaniensis (strain DSM 17950 / CFBP 7177 / CIP 109463 / NCPPB 4357 / Et1/99): ghrB (B2VCD1)
- Escherichia coli (strain 55989 / EAEC): ghrA (B7LFE3), ghrB (B7L6W9)
- Escherichia coli (strain ATCC 8739 / DSM 1576 / NBRC 3972 / NCIMB 8545 / WDCM 00012 / Crooks): ghrA (B1IV68), ghrB (B1IZP1)
- Escherichia coli (strain K12 / DH10B): ghrA (B1X9E7), ghrB (B1X8G8)
- Escherichia coli (strain K12 / MC4100 / BW2952): ghrA (C4ZRX4), ghrB (C4ZXE2)
- Escherichia coli (strain K12): ghrA (P75913), ghrB (P37666)
- Escherichia coli (strain SE11): ghrA (B6I9A9), ghrB (B6I3C3)
- Escherichia coli (strain SMS-3-5 / SECEC): ghrA (B1LIY1), ghrB (B1LJB3)
- Escherichia coli (strain UTI89 / UPEC): ghrA (Q1RDC8), ghrB (Q1R543)
- Escherichia coli O127:H6 (strain E2348/69 / EPEC): ghrA (B7UP47), ghrB (B7ULB4)
- Escherichia coli O139:H28 (strain E24377A / ETEC): ghrB (A7ZTA0)
- Escherichia coli O157:H7: ghrA (Q8X9K1), tkrA (P58220)
- Escherichia coli O157:H7 (strain EC4115 / EHEC): ghrA (B5YVQ3), ghrB (B5YVK6)
- Escherichia coli O17:K52:H18 (strain UMN026 / ExPEC): ghrA (B7N3I0), ghrB (B7NEK6)
- Escherichia coli O1:K1 / APEC: ghrA (A1A9T1), ghrB (A1AH96)
- Escherichia coli O45:K1 (strain S88 / ExPEC): ghrA (B7MIH3), ghrB (B7MER0)
- Escherichia coli O6:H1 (strain CFT073 / ATCC 700928 / UPEC): ghrA (Q8FIT1), ghrB (Q8FCF1)
- Escherichia coli O6:K15:H31 (strain 536 / UPEC): ghrA (Q0TJ41), ghrB (Q0TBP9)
- Escherichia coli O7:K1 (strain IAI39 / ExPEC): ghrA (B7NLA1), ghrB (B7NP49)
- Escherichia coli O8 (strain IAI1): ghrA (B7M907), ghrB (B7M3H6)
- Escherichia coli O81 (strain ED1a): ghrA (B7MTG4), ghrB (B7N1K7)
- Escherichia coli O9:H4 (strain HS): ghrA (A7ZYY6), ghrB (A8A609)
- Escherichia fergusonii (strain ATCC 35469 / DSM 13698 / CCUG 18766 / IAM 14443 / JCM 21226 / LMG 7866 / NBRC 102419 / NCTC 12128 / CDC 0568-73): ghrA (B7LTA2), ghrB (B7LTG7)
- Gillisella vitis (Agrobacterium vitis): ttuD (P70788), ttuD (Q44472)
- Homo sapiens (Human): GRHPR (Q9UBQ7)
- Klebsiella pneumoniae subsp. pneumoniae (strain ATCC 700721 / MGH 78578): ghrA (A6T7B8), ghrB (A6TFG7)
- Klebsiella variicola (strain 342) (Klebsiella pneumoniae): ghrA (B5XXL3), ghrB (B5XMZ4)
- Mus musculus (Mouse): Grhpr (Q91Z53)
- Pectobacterium atrosepticum (strain SCRI 1043 / ATCC BAA-672) (Erwinia carotovora subsp. atroseptica): ghrB (Q6DB24)
- Pectobacterium carotovorum subsp. carotovorum (strain PC1): ghrB (C6DJ88)
- Photorhabdus laumondii subsp. laumondii (strain DSM 15139 / CIP 105565 / TT01) (Photorhabdus luminescens subsp. laumondii): ghrA (Q7N571)
- Saccharomyces cerevisiae (strain ATCC 204508 / S288c) (Baker's yeast): GOR1 (P53839)
- Salmonella agona (strain SL483): ghrA (B5F974), ghrB (B5EX58)
- Salmonella arizonae (strain ATCC BAA-731 / CDC346-86 / RSK2980): ghrA (A9MH27)
- Salmonella choleraesuis (strain SC-B67): ghrA (Q57QM2), ghrB (Q57IH8)
- Salmonella dublin (strain CT_02021853): ghrA (B5FL30), ghrB (B5FLC2)
- Salmonella enteritidis PT4 (strain P125109): ghrA (B5QY30), ghrB (B5R4N3)
- Salmonella gallinarum (strain 287/91 / NCTC 13346): ghrA (B5RBG3), ghrB (B5RGN1)
- Salmonella heidelberg (strain SL476): ghrA (B4TEQ6), ghrB (B4T938)
- Salmonella newport (strain SL254): ghrA (B4T2W6), ghrB (B4SWJ5)
- Salmonella paratyphi A (strain AKU_12601): ghrA (B5BBF3), ghrB (B5BHT3)
- Salmonella paratyphi A (strain ATCC 9150 / SARB42): ghrA (Q5PGZ3), ghrB (Q5PLL9)
- Salmonella paratyphi B (strain ATCC BAA-1250 / SPB7): ghrA (A9N5T3), ghrB (A9MUT4)
- Salmonella paratyphi C (strain RKS4594): ghrA (C0Q872), ghrB (C0Q1A7)
- Salmonella schwarzengrund (strain CVM19633): ghrA (B4TSP5), ghrB (B4TZ41)
- Salmonella typhi: ghrA (Q8Z7M6), ghrB (Q8Z2A8)
- Salmonella typhimurium (strain LT2 / SGSC1412 / ATCC 700720): ghrA (Q8ZQ30), ghrB (Q8ZLA1)
- Serratia proteamaculans (strain 568): ghrA (A8GD46), ghrB (A8G7S7)
- Shigella boydii serotype 18 (strain CDC 3083-94 / BS512): ghrA (B2TTN6), ghrB (B2U573)
- Shigella boydii serotype 4 (strain Sb227): ghrA (Q31Z89), ghrB (Q31V71)
- Shigella dysenteriae serotype 1 (strain Sd197): ghrA (Q32HN5), ghrB (Q328L4)
- Shigella flexneri: ghrB (Q83PR3)
- Shigella flexneri serotype 5b (strain 8401): ghrB (Q0SZE5)
- Shigella sonnei (strain Ss046): ghrA (Q3Z393), ghrB (Q3YVT5)
- Thermotoga maritima (strain ATCC 43589 / DSM 3109 / JCM 10099 / NBRC 100826 / MSB8): TM_1401 (Q9X1C1)
- Yersinia enterocolitica serotype O:8 / biotype 1B (strain NCTC 13174 / 8081): ghrA (A1JRR3), ghrB (A1JT62)
- Yersinia pestis: ghrB (Q0W9V5)
- Yersinia pestis (strain Pestoides F): ghrB (A4TGN1)
- Yersinia pestis bv. Antiqua (strain Angola): ghrB (A9R4G6)
- Yersinia pestis bv. Antiqua (strain Antiqua): ghrB (Q1C3K4)
- Yersinia pestis bv. Antiqua (strain Nepal516): ghrB (Q1CD80)
- Yersinia pseudotuberculosis serotype I (strain IP32953): ghrB (Q663W4)
- Yersinia pseudotuberculosis serotype IB (strain PB1/+): ghrB (B2K7F1)
- Yersinia pseudotuberculosis serotype O:1b (strain IP 31758): ghrB (A7FPA2)
- Yersinia pseudotuberculosis serotype O:3 (strain YPIII): ghrB (B1JH01)

This is EC 1.1.1.81, hydroxypyruvate reductase.
Other names: D-glycerate dehydrogenase
Class: Oxidoreductases (EC 1.-.-.-) > Acting on the CH-OH group of donors (EC 1.1.-.-) > With NAD(+) or NADP(+) as acceptor (EC 1.1.1.-)
